Kinetic measurements of one enzymatic reaction
Methanocaldococcus jannaschii: tRNA (guanine37-N1)-methyltransferase (EC 2.1.1.228), trm5b (Q58293). Source: Catalysis by the second class of tRNA(m1G37) methyl transferase requires a conserved proline (PMID 16768442).
  - forward direction; rate law Michaelis-Menten; recombinant; pH 8, 50 °C; concentration(unknown compound) 5e-08 M, concentration(S-Adenosyl-L-methionine) 5e-05 M, Km(tRNA guanine) 7e-07 ± 3e-08 M, kcat 0.008333 ± 0.001333 s^-1, concentration(tRNA guanine) 5e-07 to 8e-06 M, kcat/Km(tRNA guanine) 1.167e+04 ± 833.3 M^-1 s^-1
  - forward direction
  - forward direction; rate law Michaelis-Menten; recombinant; pH 8, 50 °C; kcat 0.01217 ± 0.0001667 s^-1, kcat/Km(S-Adenosyl-L-methionine) 1.167e+04 ± 1667 M^-1 s^-1, Km(S-Adenosyl-L-methionine) 1e-06 ± 1e-07 M, concentration(tRNA guanine) 6e-06 M, concentration(unknown compound) 2e-07 M, concentration(S-Adenosyl-L-methionine) 5e-07 to 1.5e-05 M

Reaction: S-Adenosyl-L-methionine + tRNA guanine <-> S-Adenosyl-L-homocysteine + tRNA containing N1-methylguanine (SABIO-RK)
KEGG Reaction: R00597
MetaNetX Reaction: MNXR172661